Phosphatidylethanolamine biosynthesis in Neisseria gonorrhoeae (strain NCCP11945)

Class: Phospholipid metabolism

Sub-pathway: phosphatidylethanolamine from CDP-diacylglycerol
Step 2 of 2: Phosphatidylserine decarboxylase proenzyme, gene psd (NGK_0310), UniProt B4RJK0, EC 4.1.1.65
  a 1,2-diacyl-sn-glycero-3-phospho-L-serine + H(+) = a 1,2-diacyl-sn-glycero-3-phosphoethanolamine + CO2 [RHEA:20828]
  Cofactors: pyruvate
  Location: Cell membrane; Peripheral membrane protein
  Evidence for the pathway: by sequence model
